Emapalumab (USAN/INN)
KEGG drug D11120
Also called: Emapalumab (genetical recombination) (JAN); Emapalumab-lzsg; Gamifant (TN)

## Properties
Formula: C6430H9898N1718O2038S46
Exact mass: 145261.0846
Mol weight: 145350.75
Type: Peptide Monoclonal antibody
Sequence: (Heavy chain) EVQLLESGGG LVQPGGSLRL SCAASGFTFS SYAMSWVRQA PGKGLEWVSA ISGSGGSTYY ADSVKGRFTI SRDNSKNTLY LQMNSLRAED TAVYYCAKDG SSGWYVPHWF DPWGQGTLVT VSSASTKGPS VFPLAPSSKS TSGGTAALGC LVKDYFPEPV TVSWNSGALT SGVHTFPAVL QSSGLYSLSS VVTVPSSSLG TQTYICNVNH KPSNTKVDKR VEPKSCDKTH TCPPCPAPEL LGGPSVFLFP PKPKDTLMIS RTPEVTCVVV DVSHEDPEVK FNWYVDGVEV HNAKTKPREE QYNSTYRVVS VLTVLHQDWL NGKEYKCKVS NKALPAPIEK TISKAKGQPR EPQVYTLPPS REEMTKNQVS LTCLVKGFYP SDIAVEWESN GQPENNYKTT PPVLDSDGSF FLYSKLTVDK SRWQQGNVFS CSVMHEALHN HYTQKSLSLS PGK (Light chain) NFMLTQPHSV SESPGKTVTI SCTRSSGSIA SNYVQWYQQR PGSSPTTVIY EDNQRPSGVP DRFSGSIDSS SNSASLTISG LKTEDEADYY CQSYDGSNRW MFGGGTKLTV LGQPKAAPSV TLFPPSSEEL QANKATLVCL ISDFYPGAVT VAWKADSSPV KAGVETTTPS KQSNNKYAAS SYLSLTPEQW KSHRSYSCQV THEGSTVEKT VAPTECS (Disulfide bridge: H22-H96, H150-H206, H226-L216, H232-H'232, H235-H'235, H267-H327, H373-H431, H'22-H'96, H'150-H'206, H'226-L'216, H'267-H'327, H'373-H'431, L22-L91, L139-L198, L'22-L'91, L'139-L'198)

## Efficacy
Antineoplastic, Anti-INF-gamma antibody

## Diseases
Primary hemophagocytic lymphohistiocytosis

## Targets
IFNG

## Classification
Anatomical Therapeutic Chemical (ATC) classification > L ANTINEOPLASTIC AND IMMUNOMODULATING AGENTS > L04 IMMUNOSUPPRESSANTS > L04A IMMUNOSUPPRESSANTS > L04AG Monoclonal antibodies > L04AG09 Emapalumab
USP drug classification > Immunological Agents > Immunological Agents, Other > Immunological Agents, Miscellaneous > Emapalumab
Target-based classification of drugs > Signaling molecules and receptors > Cytokines > Interferons > IFNG
New drug approvals in the USA [br08319.html] > New molecular entities and new therapeutic biological products
New drug approvals in the USA, Europe and Japan [br08328.html] > Approval dates by FDA, EMA and PMDA

## Comment
Treatment of hemophagocytic lymphohistiocytosis (HLH) and other conditions
ATC code: L04AG09
Product: D11120<US>

## Cross-references
CAS: 1709815-23-5
PubChem: 376219044
